probable transcriptional regulator (PA1504)

Organism: Pseudomonas aeruginosa PAO1
Location: Cytoplasmic
General function: negative regulation of transcription, DNA-templated
Specific function: DNA binding